EC 2.7.1.30: glycerol kinase (BRENDA) (part 3 of 5)
Reaction: ATP + glycerol = ADP + sn-glycerol 3-phosphate

Protein in Mus musculus: studied in [Thorner 1973a, Barrera 1979, Ohira 2005, Rahib 2009, MacLennan 2009]; wild type and Aqp7 knock out mice (Aqp7-/-), 14- to 18-week-old animals [Matsumura 2007]; wild type and Aqp7 knockout male mice and mouse 3T3-L1 cell line [Hibuse 2005]; Gk2 (Q9WU65) (B6D2F1 (C57BL/6 × DBA2) mice or ICR mice, and B6D2-Tg(CAG/ Su9-DsRed2, Acr3-EGFP)RBGS002Osb (RBGS, Red Body Green Sperm) mice) [Shimada 2019]
Natural substrates and products in Mus musculus: ATP + glycerol -> ADP + sn-glycerol 3-phosphate (involved in fat and carbohydrate metabolism, glycerol 3-phosphate is important for the synthesis of glycerides, glycerol lipids and dihydroxyacetone phosphate) [Ohira 2005]; ATP + glycerol -> ADP + sn-glycerol 3-phosphate [Shimada 2019]
Substrates and products in Mus musculus: ATP + glycerol -> ADP + sn-glycerol 3-phosphate (enzyme can utilize only ATP as phosphoryl group donor) [Thorner 1973a]; ATP + glycerol -> ADP + sn-glycerol 3-phosphate [Barrera 1979, Ohira 2005]
Metals and ions in Mus musculus: Mg2+ (required) [Shimada 2019]
Inhibitors (-) in Mus musculus: glycerol 3-phosphate [Thorner 1973a]
KM in Mus musculus: 2 Km-values with respect to glycerol may correspond to two different molecular species [Barrera 1979]; 0.04 mM for glycerol (and also 1.5 mM, 30°C) [Barrera 1979]; 1.5 mM for glycerol (and also 0.04 mM, 30°C) [Barrera 1979]
Function in Mus musculus: evolution (both Gykl1 and Gk2 are thought to have arisen by the transposition of Gk located on the X chromosome, and have high homology with Gk. But both Gykl1 and Gk2 show testis-specific expression, and the proteins have no glycerol kinase activity in vitro, unlike GK and GK5) [Shimada 2019]; malfunction (Gk2-deficient mice show male infertility with disordered mitochondrial sheath formation. Gk2 disrupted mice are male infertile because their spermatozoa cannot pass through the uterotubal junction (UTJ) due to reduced motility. Disorganization of the mitochondrial sheath occurs in glycerol kinase 2 (Gk2) disrupted mice) [Shimada 2019]; physiological function (enzyme glycerol kinase 2 (GK2) is essential for proper arrangement of crescent-like mitochondria to form the mitochondrial sheath during mouse spermatogenesis) [Shimada 2019]
Localisation in Mus musculus: cytosol (described in the most tissues) [Thorner 1973a]; mitochondrion (isoform GK+EX18) [Ohira 2005]; GK-EX18 has a diffuse expression pattern [Ohira 2005]; perinuclear space (isoform GK+EX18) [Ohira 2005]; mitochondrion [Shimada 2019]
Source tissue in Mus musculus: adipose tissue (white and brown) [Thorner 1973a]; liver [Thorner 1973a]; enzyme activity in various tissues [Thorner 1973a]; brown fat (newborn, expresses only isoform GK-EX18) [Ohira 2005]; heart (increased level during embryonic development) [Ohira 2005]; liver (adult and newborn, expresses only isoform GK-EX18) [Ohira 2005]; pancreas (pancreatic islets and pancreas. The glycerol kinase mRNA level in the Aqp7-/- pancreatic islets is 655% that in Aqp7+/+ islets. The glycerol activity is increased in both total pancreases and islets isolated from Aqp7-/- mice compared with those isolated from Aqp+/+ mice (tested with cell homogenates, activity assay: 50 mM Tris-HCl, pH 7.2, 5 mM ATP, 10 mM MgCl2, 100 mM KCl, 2.5 mM dithiothreitol, 4 mM glycerol, 50 microM [14C]glycerol, for 3 h at 37°C). The absence of AQP7 is associated with a moderate increase in the glycerol content of the total pancreas. There is a 2fold increase in the glycerol content of pancreatic islets isolated from Aqp7-/- mice compared with those from Aqp7+/+ mice.) [Matsumura 2007]; adipocyte (There is no difference in glycerol mRNA level between control 3T3-L1 adipocytes and 3T3-L1 Aqp7-RNAi transfected adipocytes, whereas a 4fold enzymatic activation of glycerol kinase is observable in Aqp7 knockout adipocytes (activity assay: 50 mM TrisHCl, pH 7.2, 5 mM ATP, 10 mM MgCl2, 100 mM KCl, 2.5 mM DTT, 4 mM glycerol, 500 microM 3H-glycerol, for 90 min at 37°C).) [Hibuse 2005]; adipose (There is no difference in the mRNA levels and activities of adipose glycerol kinase between Aqp7-/- and Aqp7+/+ mice at 10 weeks of age. Adipose glycerol kinase activity of Aqp7-/- mice is significantly higher than that of wild type mice under the 12 h fasting state. The fat pads of the Aqp7-/- knockout mice are significantily larger than those of wild type mice at 20 weeks of age.) [Hibuse 2005]; blood plasma (Aqp7-/- knockout mice have significantly lower plasma glycerol level under 12 h fasting conditions.) [Hibuse 2005]; skeletal muscle [Rahib 2009]; semen [Shimada 2019]; spermatid [Shimada 2019]; spermatozoon [Shimada 2019]; testis [Shimada 2019]
Variants in Mus musculus: Aqp7-/- knock out mice. Gene replacement targeting strategy is used to inactivate the Aqp7 gene in R1 mouse ES cells. Targeted ES cell clones are injected into blastocysts of C57BL/6J mice. Glycerol kinase expression (mRNA level) and activity is increased in pancreatic islets of Aqp7-/- mice compared to Aqp+/+ mice. [Matsumura 2007]; Aqp7-knockout mice [Hibuse 2005]; generation of Gk2-7/-7 KO mice using the CRISPR/Cas9 system, analysis of sperm mitochondria in testis using a freeze-fracture method with scanning electron microscopy. To generate the Gk2 KO mice, the pX330 plasmid is prepared expressing a chimeric sgRNA together with human codon-optimized Cas9 (hCas9) by ligating oligonucleotides into the BbsI site. The sgRNAs recognize sequences close to the start codon. Gk2-disrupted spermatids show abnormal localization of crescent-like mitochondria, in spite of the initial proper alignment of spherical mitochondria around the flagellum, which causes abnormal mitochondrial sheath formation leading to exposure of the outer dense fibers. Phenotype of Gk2-7/-7 mice, overview [Shimada 2019]
Thermal stability in Mus musculus: 60 °C (in presence of 10 mM glycerol and 1 mM EDTA almost all glycerol kinases can be heated for prolonged periods) [Thorner 1973a]; 70 °C [Thorner 1973a]
Cloning in Mus musculus: both isoforms expressed in COS-7 cells [Ohira 2005]; gene Gk2, a single exon gene [Shimada 2019]
Names used in Mus musculus: two alternatively spliced forms, one with a 87 bp insertion corresponding to exon 18 (GK+EX18), and one without insertion (GK-EX18) [Ohira 2005]; GYK (glycerol kinase) [Matsumura 2007, Hibuse 2005]; glycerol kinase [Rahib 2009, MacLennan 2009]; GK2 [Shimada 2019]; glycerol kinase 2 [Shimada 2019]

Protein in Rattus norvegicus: studied in [Thorner 1973a, Barrera 1979, Westergaard 1998, Sriram 2008]; Long-Evans Tokushima Otsuka, Otsuka Long-Evans Tokushima Fatty and rosiglitazone-treated Otsuka Long-Evans Tokushima Fatty rats, all male and 4 weeks old. [Lee 2005]
Reaction and mechanism in Rattus norvegicus: ATP + glycerol = ADP + sn-glycerol 3-phosphate (ordered mechanism) [Thorner 1973a]
Substrates and products in Rattus norvegicus: ATP + glycerol -> ADP + sn-glycerol 3-phosphate (enzyme can utilize only ATP as phosphoryl group donor) [Thorner 1973a]; ATP + glycerol -> ADP + sn-glycerol 3-phosphate [Barrera 1979, Westergaard 1998]; ATP + dichloro-monoacetin -> ? [Westergaard 1998]; ATP + dihydroxypropyl dichloroacetate -> ADP + ? (glycerol analogue) [Westergaard 1998]; ATP + monoacetin -> ADP + ? (glycerol analogue) [Westergaard 1998]; ATP + monobutyrin -> ADP + ? (glycerol analogue) [Westergaard 1998]
Activators (+) in Rattus norvegicus: rosiglitazone (rosiglitazone treatment markebly increases glycerol kinase mRNA expression in both the mesenteric and epididymal adipose tissues (1085.9% and 523.8% of the abundance in Long-Evans Tokushima Otsuka rats, respectively). The magnitude of glycerol kinase induced by rosiglitazone is significantly greater in the mesenteric fat than in the epididymal fat.) [Lee 2005]
Inhibitors (-) in Rattus norvegicus: ADP [Thorner 1973a]; glycerol 3-phosphate (competitive to glycerol) [Thorner 1973a]; iodoacetamide [Thorner 1973a]; N-ethylmaleimide [Thorner 1973a]; p-chloromercuribenzoate [Thorner 1973a]
KM in Rattus norvegicus: 2 Km-values with respect to glycerol may correspond to two different molecular species [Barrera 1979]; 0.02 mM for glycerol (and also 1.26 mM, 30°C) [Barrera 1979]; 1.26 mM for glycerol (and also 0.02 mM, 30°C) [Barrera 1979]; 0.036-0.046 mM for glycerol (pH 7.35, 37°C, depending on culture medium) [Westergaard 1998]; 0.111 mM for glycerol (pH 7.35, 37°C) [Westergaard 1998]; 0.14 mM for dichloro-monoacetin (pH 7.35, 37°C) [Westergaard 1998]; 0.169 mM for Monoacetin (pH 7.35, 37°C) [Westergaard 1998]; 0.491 mM for Monobutyrin (pH 7.35, 37°C) [Westergaard 1998]
Localisation in Rattus norvegicus: cytosol (described in the most tissues) [Thorner 1973a]
Source tissue in Rattus norvegicus: adipose tissue (white and brown) [Thorner 1973a]; intestine [Thorner 1973a]; kidney [Thorner 1973a]; liver [Thorner 1973a]; enzyme activity in various tissues [Thorner 1973a]; muscle [Thorner 1973a]; hepatocyte (primary culture of) [Westergaard 1998]; adipose (glycerol kinase mRNA tends to increase by 2.5fold in the mesenteric fat from Otsuka Long-Evans Tokushima Fatty rats compared to Long-Evans Tokushima Otsuka rats. A small increase in glycerol kinase mRNA expression is detected in the epididymal fat from Otsuka Long-Evans Tokushima Fatty rats compared with Long-Evans Tokushima Otsuka rats (124.5%). Rosiglitazone treatment markebly increases glycerol kinase mRNA expression in both the mesenteric and epididymal adipose tissues (1085.9% and 523.8% of the abundance in Long-Evans Tokushima Otsuka rats, respectively). The magnitude of glycerol kinase induced by rosiglitazone is significantly greater in the mesenteric fat than in the epididymal fat.) [Lee 2005]; liver (glycerol kinase expression in hepatic tissues shows no significant difference between the experimental groups) [Lee 2005]; hepatoma cell line HaIIE (ATCC) [Sriram 2008]
Molecular weight in Rattus norvegicus: 54000-58000 Da (gel filtration) [Barrera 1979]
pH stability in Rattus norvegicus: glycerol affords considerable stabilization at the unfavorable pH values, glycerol kinases from microorganisms most stable at a neutral pH, glycerol kinases from higher organisms most stable in an acidic pH range [Thorner 1973a]; 7.5 (25°C, no loss of activity after several h) [Thorner 1973a]; 9.8 (25°C, half-life: 6.5 min) [Thorner 1973a]
Thermal stability in Rattus norvegicus: 60 °C (in presence of 10 mM glycerol and 1 mM EDTA almost all glycerol kinases can be heated for prolonged periods) [Thorner 1973a]; 70 °C [Thorner 1973a]
Stability in Rattus norvegicus: the enzyme in crude extracts is stable to freezing and thawing, while more purified preparations are inactivated [Thorner 1973a]
Storage in Rattus norvegicus: -20°C, pH 5.0, partially purified enzymes have half-lives of several weeks to months [Thorner 1973a]
Names used in Rattus norvegicus: GLYK (glycerol kinase) [Lee 2005]; glycerol kinase [Sriram 2008]

Protein in Bos taurus: studied in [Thorner 1973a, Schneider 1975]; GK (Q0IID9) [Okawara 2009]
Substrates and products in Bos taurus: ATP + glycerol -> ADP + sn-glycerol 3-phosphate (enzyme can utilize only ATP as phosphoryl group donor) [Thorner 1973a]; ATP + glycerol -> ADP + sn-glycerol 3-phosphate [Schneider 1975]
Activators (+) in Bos taurus: 1,3-butanediol (activates) [Schneider 1975]; 1,3-Propanediol (activates) [Schneider 1975]; 1,4-Butanediol (activates) [Schneider 1975]; 1-butanol (activates) [Schneider 1975]; 1-Chloro-2-propanol (activates) [Schneider 1975]; 1-propanol (activates) [Schneider 1975]; 2,3-Butanediol (activates) [Schneider 1975]; 2-butanol (activates) [Schneider 1975]; 2-Chloroethanol (activates) [Schneider 1975]; 2-methyl-1-propanol (activates) [Schneider 1975]; 2-Methyl-2-propanol (activates) [Schneider 1975]; 2-Pentanol (activates) [Schneider 1975]; 2-propanol (activates) [Schneider 1975]; 3-methyl-1-butanol (activates) [Schneider 1975]; Cyclohexanol (activates) [Schneider 1975]; Ethanediol methyl ether (activates) [Schneider 1975]; ethanol (activates) [Schneider 1975]; methanol (activates) [Schneider 1975]
Inhibitors (-) in Bos taurus: glycerol 3-phosphate [Thorner 1973a]; 1,2-propanediol [Schneider 1975]; 1-Pentanol [Schneider 1975]; 3-Chloro-1,2-propanediol [Schneider 1975]; ethanediol [Schneider 1975]; propan-1-ol (activates) [Schneider 1975]; propan-2-ol (activates) [Schneider 1975]
Specific activity in Bos taurus: 25.2 µmol/min/mg [Schneider 1975]
Localisation in Bos taurus: cytosol (described in the most tissues) [Thorner 1973a]; mitochondrion [Thorner 1973a]
Source tissue in Bos taurus: adipose tissue [Thorner 1973a, Schneider 1975]; liver [Thorner 1973a, Schneider 1975]; enzyme activity in various tissues [Thorner 1973a]; spermatozoon [Thorner 1973a]; oocyte [Okawara 2009]
pH optimum in Bos taurus: 9-9.5 [Schneider 1975]
Temperature optimum in Bos taurus: 37 °C (assay at) [Schneider 1975]
Thermal stability in Bos taurus: 60 °C (in presence of 10 mM glycerol and 1 mM EDTA almost all glycerol kinases can be heated for prolonged periods) [Thorner 1973a]; 70 °C [Thorner 1973a]
Names used in Bos taurus: glycerol kinase [Okawara 2009]

Protein in Trypanosoma brucei: studied in [Krakow 1990, Steinborn 2000]
Reaction and mechanism in Trypanosoma brucei: ATP + glycerol = ADP + sn-glycerol 3-phosphate (random bi bi mechanism) [Krakow 1990]
Substrates and products in Trypanosoma brucei: ATP + glycerol -> ADP + sn-glycerol 3-phosphate [Krakow 1990]; ATP + glycerol <=> ADP + sn-glycerol 3-phosphate (CTP or UTP are as effective as ATP, not: GTP) [Steinborn 2000]; ATP + glycerol <=> ADP + sn-glycerol 3-phosphate [Kralova 2000]
Inhibitors (-) in Trypanosoma brucei: ADP (weak, competitive to ATP, uncompetitive to glycerol) [Krakow 1990]; glycerol 3-phosphate (up to 10 mM, no product inhibition of the forward reaction) [Krakow 1990]
KM in Trypanosoma brucei: 0.17 mM for glycerol (pH 9.0) [Krakow 1990]; 0.19 mM for ATP (pH 7.4) [Krakow 1990]; 0.26 mM for glycerol (pH 7.4, ATP, pH 9.0) [Krakow 1990]; 0.169 mM for glycerol (pH 8.6) [Steinborn 2000]; 0.246 mM for ATP (pH 8.6) [Steinborn 2000]; 3.29 mM for ATP (pH 7.0) [Steinborn 2000]; 12.56 mM for glycerol-3-phosphate (pH 7.0) [Steinborn 2000]; 0.24 mM for ATP (25°C, pH 8.0) [Kralova 2000]; 0.44 mM for glycerol (25°C, pH 8.0) [Kralova 2000]; 0.56 mM for ADP (25°C, pH 8.0) [Kralova 2000]; 3.83 mM for L-glycerol-3-phosphate (25°C, pH 8.0) [Kralova 2000]
Localisation in Trypanosoma brucei: glycosome [Krakow 1990]; glycosome (gene contains PTS1-like targeting sequence for glycosomal localization) [Steinborn 2000]
Variants in Trypanosoma brucei: A137S (affinity for substrates increased 3-4 fold) [Kralova 2000]
Subunits in Trypanosoma brucei: monomer (1 * 53000) [Krakow 1990]; x * 56000, deduced from gene sequence [Kralova 2000]
Molecular weight in Trypanosoma brucei: 53000 Da [Krakow 1990]; 56000 Da (x * 56000, deduced from gene sequence) [Kralova 2000]
pH optimum in Trypanosoma brucei: 7-9.5 [Krakow 1990]; 7 (reverse reaction) [Steinborn 2000]; 8.6 (reverse reaction) [Steinborn 2000]; 8 [Kralova 2000]
Cloning in Trypanosoma brucei: contains PTS1-like targeting sequence for glycosomal localization [Steinborn 2000]

Protein in Saccharomyces cerevisiae: studied in [Thorner 1973a, Crans 1985, Aragon Casale 2008, Aizemberg 2011, Terrazas 2014]
Natural substrates and products in Saccharomyces cerevisiae: ATP + glycerol -> ADP + sn-glycerol 3-phosphate [Terrazas 2014]
Substrates and products in Saccharomyces cerevisiae: ATP + glycerol -> ADP + sn-glycerol 3-phosphate (enzyme can utilize only ATP as phosphoryl group donor) [Thorner 1973a]; ATP + glycerol -> ADP + sn-glycerol 3-phosphate [Crans 1985, Aragon Casale 2008, Aizemberg 2011]; overview: enzyme catalyzes the phosphorylation of 28 nitrogen-, sulfur- and alkyl-substituted analogues of glycerol, phosphorylated products have stereochemistry analogous to that of sn-glycerol 3-phosphate [Crans 1985]
Inhibitors (-) in Saccharomyces cerevisiae: AMP [Thorner 1973a]; glycerol 3-phosphate [Thorner 1973a]
KM in Saccharomyces cerevisiae: 2 mM for glycerol [Aragon Casale 2008]
Specific activity in Saccharomyces cerevisiae: 0.054 µmol/min/mg (recombinant enzyme, using 1% methanol as carbon sources in the medium, at pH 9.8 and 30°C) [Aizemberg 2011]; 0.13 µmol/min/mg (recombinant enzyme, using 1% glycerol and 1% methanol as carbon sources in the medium, at pH 9.8 and 30°C) [Aizemberg 2011]
Localisation in Saccharomyces cerevisiae: cytosol (described in the most tissues) [Thorner 1973a]; extracellular [Aizemberg 2011]
Source tissue in Saccharomyces cerevisiae: enzyme activity in various tissues [Thorner 1973a]
Subunits in Saccharomyces cerevisiae: tetramer (4 * 60000, SDS-PAGE) [Thorner 1973a]
Molecular weight in Saccharomyces cerevisiae: 60000 Da (4 * 60000, SDS-PAGE) [Thorner 1973a]
pH optimum in Saccharomyces cerevisiae: 8 [Thorner 1973a]
pH stability in Saccharomyces cerevisiae: 6-8 (high stability) [Aragon Casale 2008]
Thermal stability in Saccharomyces cerevisiae: 60 °C (in presence of 10 mM glycerol and 1 mM EDTA almost all glycerol kinases can be heated for prolonged periods) [Thorner 1973a]; 70 °C [Thorner 1973a]; 50 °C (1 h, stable) [Aragon Casale 2008]
Storage in Saccharomyces cerevisiae: as crystalline suspension in saturated ammonium sulfate, solutions containing 10 mM glycerol, 1 mM EDTA and a thiol e.g. 2-mercaptoethanol, yeast enzyme stable for several months, E. coli enzyme for several years [Thorner 1973a]
Cloning in Saccharomyces cerevisiae: expressed in Pichia pastoris X-33 cells [Aizemberg 2011]; expressed in Pichia pastoris strain X-33 [Terrazas 2014]
Application in Saccharomyces cerevisiae: synthesis (methodology of dosage of glycerol kinase by response surface modeling of the enzymatic reaction. This low cost method for glycerol kinase dosage in a sequence of reactions is of great importance for many industries, like food, sugar and alcohol. Response surface modeling shows to be an adequate approach for modeling the reaction and optimization of reaction conditions to maximize glycerol kinase activity) [Aragon Casale 2008]
Names used in Saccharomyces cerevisiae: ATP:glycerol-3-phosphotransferase [Aizemberg 2011]; GUT1 [Aizemberg 2011, Terrazas 2014]

Protein in Geobacillus stearothermophilus: studied in [Crans 1985, Goward 1987, Scawen 1983, Comer 1979]
Substrates and products in Geobacillus stearothermophilus: ATP + glycerol -> ADP + sn-glycerol 3-phosphate [Crans 1985, Goward 1987, Scawen 1983, Comer 1979]; overview: enzyme catalyzes the phosphorylation of 28 nitrogen-, sulfur- and alkyl-substituted analogues of glycerol, phosphorylated products have stereochemistry analogous to that of sn-glycerol 3-phosphate [Crans 1985]; ATP + dihydroxyacetone -> ADP + dihydroxyacetone phosphate [Comer 1979]; ATP + glyceric acid -> ADP + ? [Comer 1979]; ATP + L-glyceraldehyde -> ADP + L-glyceraldehyde 3-phosphate [Comer 1979]; ATP + monothioglycerol -> ADP + ? [Comer 1979]
Inhibitors (-) in Geobacillus stearothermophilus: Procion Blue MX-3G (5 mM, inactivates after a period of increased activity) [Goward 1987]; fructose 1,6-diphosphate [Comer 1979]
KM in Geobacillus stearothermophilus: 0.15 mM for glyceric acid [Comer 1979]; 4.9 mM for monothioglycerol (30°C) [Comer 1979]; 42 mM for L-glyceraldehyde (30°C) [Comer 1979]; 100 mM for dihydroxyacetone (30°C) [Comer 1979]
Specific activity in Geobacillus stearothermophilus: 120 µmol/min/mg (pH 9.8, 30°C) [Scawen 1983]; 116 µmol/min/mg (30°C) [Comer 1979]
Subunits in Geobacillus stearothermophilus: tetramer (4 * 58000, SDS-PAGE) [Comer 1979]
Molecular weight in Geobacillus stearothermophilus: 58000 Da (4 * 58000, SDS-PAGE) [Comer 1979]; 230000 Da (gel filtration) [Comer 1979]
Temperature optimum in Geobacillus stearothermophilus: 30 °C (assay at) [Comer 1979]; 65 °C [Comer 1979]
Temperature range in Geobacillus stearothermophilus: 30-80 °C (30°C: about 50% of maximum activity, 80°C: about 65% of maximum activity) [Comer 1979]
Thermal stability in Geobacillus stearothermophilus: 20 °C (no loss of activity detectable) [Comer 1979]; 60 °C (t1/2: 310 min) [Comer 1979]; 70 °C (t1/2: 3 min) [Comer 1979]; 80 °C (t1/2: 0.53 min) [Comer 1979]
Purification in Geobacillus stearothermophilus: application of triazine dye affinity chromatography to large-scale purification [Scawen 1983]

Protein in Gallus gallus: studied in [Thorner 1973a, Rao 1977, Barrera 1979]
Reaction and mechanism in Gallus gallus: ATP + glycerol = ADP + sn-glycerol 3-phosphate (ping-pong mechanism) [Rao 1977]
Substrates and products in Gallus gallus: ATP + glycerol -> ADP + sn-glycerol 3-phosphate [Thorner 1973a, Rao 1977, Barrera 1979]; CTP + glycerol -> CDP + glycerol 3-phosphate [Thorner 1973a, Rao 1977]; ITP + glycerol -> IDP + glycerol 3-phosphate [Thorner 1973a, Rao 1977]; UTP + glycerol -> UDP + glycerol 3-phosphate [Thorner 1973a, Rao 1977]; GTP + glycerol -> GDP + glycerol 3-phosphate [Rao 1977]
Inhibitors (-) in Gallus gallus: ADP [Thorner 1973a, Rao 1977]; glucose [Rao 1977]
KM in Gallus gallus: 2 Km-values with respect to glycerol may correspond to two different molecular species [Barrera 1979]; 0.025 mM for glycerol (and also 0.22 mM, 30°C) [Barrera 1979]; 0.22 mM for glycerol (and also 0.025 mM, 30°C) [Barrera 1979]
Source tissue in Gallus gallus: adipose tissue [Thorner 1973a]; liver [Thorner 1973a, Rao 1977]; muscle [Thorner 1973a]; spermatozoon [Thorner 1973a]
pH optimum in Gallus gallus: 10 [Rao 1977]
Purification in Gallus gallus: partial [Rao 1977]

Protein in Cucumis sativus: studied in [Sadava 1987]
Substrates and products in Cucumis sativus: ATP + glycerol -> ADP + sn-glycerol 3-phosphate [Sadava 1987]; CTP + glycerol -> CDP + glycerol 3-phosphate [Sadava 1987]; GTP + glycerol -> GDP + glycerol 3-phosphate [Sadava 1987]; UTP + glycerol -> UDP + glycerol 3-phosphate [Sadava 1987]
Metals and ions in Cucumis sativus: Mg2+ (other metal ions cannot substitute for Mg2+) [Sadava 1987]; Mg2+ (ommision of Mg2+ abolishes activity) [Sadava 1987]; other metal ions cannot substitute for Mg2+ [Sadava 1987]
Inhibitors (-) in Cucumis sativus: glucose (not) [Sadava 1987]; glucose 6-phosphate (not) [Sadava 1987]; glycerol 3-phosphate (not) [Sadava 1987]
KM in Cucumis sativus: 0.145 mM for GTP [Sadava 1987]; 0.515 mM for CTP [Sadava 1987]; 0.62 mM for UTP [Sadava 1987]
Source tissue in Cucumis sativus: seed (radicles of seeds germinated 2 days) [Sadava 1987]
Molecular weight in Cucumis sativus: 210000 Da (gel filtration) [Sadava 1987]
pH optimum in Cucumis sativus: 9 [Sadava 1987]
pH range in Cucumis sativus: 7-9.5 (pH 7: about 20% of maximum activity, pH 9.5: about 25% of maximum activity) [Sadava 1987]

Protein in Enterococcus casseliflavus: studied in [Yeh 2004, Vahedi-Faridi 2005, Yeh 2009]
Natural substrates and products in Enterococcus casseliflavus: ATP + glycerol -> ADP + sn-glycerol 3-phosphate (key enzyme of glycerol metabolism in bacteria, phosphorylation of glycerol prevents diffusion through membrane) [Yeh 2004]
Substrates and products in Enterococcus casseliflavus: ATP + glycerol -> ADP + sn-glycerol 3-phosphate [Yeh 2004]
Inhibitors (-) in Enterococcus casseliflavus: fructose 1,6-bisphosphate [Yeh 2004]
Post-translational modification in Enterococcus casseliflavus: phosphoprotein (phosphorylation at His232 activates the kinase 10-15-fold) [Yeh 2004]; activity is enhanced phosphorylation of His232 [Yeh 2009]
Variants in Enterococcus casseliflavus: H232A (lacks the site of activation by phosphorylation, activity similar to unphosphorylated native enzyme) [Yeh 2004]; H232A (residue located in the activation loop) [Yeh 2009]; H232E (residue located in the activation loop) [Yeh 2009]; H232R (residue located in the activation loop, mutant protein has enhanced activity) [Yeh 2009]
Subunits in Enterococcus casseliflavus: tetramer (composed of two dimers, crystal structure analysis) [Yeh 2004]; homodimer (crystal structure) [Yeh 2009]
Crystal structure in Enterococcus casseliflavus: crystals of native and mutant enzyme with bound glycerol, hanging drop vapor diffusion method [Yeh 2004]; crystals are obtained by the hanging-drop technique from a solution containing 29% polyethylene glycol 400, 0.1 M sodium acetate pH 4.5, 0.1 M calcium acetate and 10% glycerol. The crystals can grow in the presence of 33% PEG 400, which allows to mount the crystals and directyl flash-cool them. Repeated flash-annealing causes a significant decrease in the averaged mosaicity along with an increase in the overall peak counts of reflections and an enhanced signal-to-noise ratio. Individual reflection-profile analysis reveales a mostly dual domain structure, showing the minimization of one domain as a result of flash-annealing. [Vahedi-Faridi 2005]
Cloning in Enterococcus casseliflavus: His-tag, expressed in Escherichia coli [Yeh 2009]
Purification in Enterococcus casseliflavus: native and mutant enzyme [Yeh 2004]
Names used in Enterococcus casseliflavus: glycerol kinase [Yeh 2009]

Protein in Neurospora crassa: studied in [Thorner 1973a, Courtright 1975]
Substrates and products in Neurospora crassa: ATP + glycerol -> ADP + sn-glycerol 3-phosphate (enzyme can utilize only ATP as phosphoryl group donor) [Thorner 1973a]; ATP + glycerol -> ADP + sn-glycerol 3-phosphate [Courtright 1975]
Inhibitors (-) in Neurospora crassa: fructose 1,6-diphosphate (not) [Thorner 1973a, Courtright 1975]; glycerol 3-phosphate [Thorner 1973a]
Localisation in Neurospora crassa: cytosol (described in the most tissues) [Thorner 1973a]; cytosol [Courtright 1975]
Source tissue in Neurospora crassa: enzyme activity in various tissues [Thorner 1973a]
Molecular weight in Neurospora crassa: 140000 Da (gel filtration, zone sedimentation in sucrose density gradient) [Thorner 1973a]; 120000 Da (sucrose density gradient centrifugation) [Courtright 1975]
Thermal stability in Neurospora crassa: 50 °C (5 min, 30% loss of activity) [Thorner 1973a]; 60 °C (in presence of 10 mM glycerol and 1 mM EDTA almost all glycerol kinases can be heated for prolonged periods) [Thorner 1973a]; 70 °C [Thorner 1973a]
Stability in Neurospora crassa: freezing without glycerol inactivates [Courtright 1975]
Storage in Neurospora crassa: -20°C, 50% glycerol, stable for more than 1 year [Courtright 1975]
Purification in Neurospora crassa: partial [Courtright 1975]

References:
[Thorner 1973a] Thorner, J.W.; Paulus, H. Glycerol and glycerate kinases (1973), The Enzymes,3rd ed. (Boyer,P. D. ,ed. ), 8, 487-508.
[Krakow 1990] Krakow, J.L.; Wang, C.C. Purification and characterization of glycerol kinase from Trypanosoma brucei (1990), Mol. Biochem. Parasitol., 43, 17-25.
[Rao 1977] Rao, D.R.; Kou, A.Y. Partial purification and characterization of glycerokinase from chicken liver (1977), Int. J. Biochem., 8, 295-298.
[Sadava 1987] Sadava, D.; Moore, K. Glycerol metabolism in higher plants: glycerol kinase (1987), Biochem. Biophys. Res. Commun., 143, 977-983.
[Crans 1985] Crans, D.C.; Whitesides, G.M. Glycerol kinase: substrate specificity (1985), J. Am. Chem. Soc., 107, 7008-7018.
[Schneider 1975] Schneider, P.B. Activation of bovine liver glycerol kinase by ethanol (1975), Biochim. Biophys. Acta, 397, 110-116.
[Goward 1987] Goward, C.R.; Scawen, M.D.; Atkinson, T. The inhibition of glucokinase and glycerokinase from Bacillus stearothermophilus by the triazine dye Procion Blue MX-3G (1987), Biochem. J., 246, 83-88.
[Scawen 1983] Scawen, M.D.; Hammond, P.M.; Comer, M.J.; Atkinson, T. The application of triazine dye affinity chromatography to the large-scale purification of glycerokinase from Bacillus stearothermophilus (1983), Anal. Biochem., 132, 413-417.
[Courtright 1975] Courtright, J.B. Intracellular localization and properties of glycerokinase and glycerophosphate dehydrogenase in Neurospora crassa (1975), Arch. Biochem. Biophys., 167, 21-33.
[Comer 1979] Comer, M.J.; Bruton, C.J.; Atkinson, T. Purification and properties of glycerokinase from Bacillus stearothermophilus (1979), J. Appl. Biochem., 1, 259-270.
[Barrera 1979] Barrera, L.A.; Ho, R. Adipose glycerol kinase: low molecular weight protein has two Michaelis constants for glycerol (1979), Biochem. Biophys. Res. Commun., 86, 145-152.
[Steinborn 2000] Steinborn, K.; Szallies, A.; Mecke, D.; Duszenko, M. Cloning, heterologous expression and kinetic analysis of glycerol kinase (TbGLK1) from Trypanosoma brucei (2000), Biol. Chem., 381, 1071-1077.
[Westergaard 1998] Westergaard, N.; Madsen, P.; Lundgren, K. Characterization of glycerol uptake and glycerol kinase activity in rat hepatocytes cultured under different hormonal conditions (1998), Biochim. Biophys. Acta, 1402, 261-268.
[Kralova 2000] Kralova, I.; Rigden, D.J.; Opperdoes, F.R.; Michels, P.A. Glycerol kinase of Trypanosoma brucei. Cloning, molecular characterization and mutagenesis (2000), Eur. J. Biochem., 267, 2323-2333.
[Ohira 2005] Ohira, R.H.; Dipple, K.M.; Zhang, Y.H.; McCabe, E.R. Human and murine glycerol kinase: influence of exon 18 alternative splicing on function (2005), Biochem. Biophys. Res. Commun., 331, 239-246.
[Yeh 2004] Yeh, J.I.; Charrier, V.; Paulo, J.; Hou, L.; Darbon, E.; Claiborne, A.; Hol, W.G.; Deutscher, J. Structures of enterococcal glycerol kinase in the absence and presence of glycerol: correlation of conformation to substrate binding and a mechanism of activation by phosphorylation (2004), Biochemistry, 43, 362-373.
[Vahedi-Faridi 2005] Vahedi-Faridi, A.; Stojanoff, V.; Yeh, J.I. The effects of flash-annealing on glycerol kinase crystals (2005), Acta Crystallogr. Sect. D, 61, 982-989.
[Lee 2005] Lee, D.H.; Park, D.B.; Lee, Y.K.; An, C.S.; Oh, Y.S.; Kang, J.S.; Kang, S.H.; Chung, M.Y. The effects of thiazolidinedione treatment on the regulations of aquaglyceroporins and glycerol kinase in OLETF rats (2005), Metab. Clin. Exp., 54, 1282-1289.
[Matsumura 2007] Matsumura, K.; Chang, B.H.; Fujimiya, M.; Chen, W.; Kulkarni, R.N.; Eguchi, Y.; Kimura, H.; Kojima, H.; Chan, L. Aquaporin 7 Is a beta-cell protein and regulator of intraislet glycerol content and glycerol kinase activity, beta-cell mass, and insulin production and secretion (2007), Mol. Cell. Biol., 27, 6026-6037.
[Hibuse 2005] Hibuse, T.; Maeda, N.; Funahashi, T.; Yamamoto, K.; Nagasawa, A.; Mizunoya, W.; Kishida, K.; Inoue, K.; Kuriyama, H.; Nakamura, T.; Fushiki, T.; Kihara, S.; Shimomura, I. Aquaporin 7 deficiency is associated with development of obesity through activation of adipose glycerol kinase (2005), Proc. Natl. Acad. Sci. USA, 102, 10993-10998.
[Aragon Casale 2008] Aragon Casale, C.; Ferreira-Dias, S.; Gattas Aparecida de Lucca, E.; Maristela de Freitas Sanches, P. Characterization of glycerol kinase from bakers yeast: Response surface modeling of the enzymatic reaction (2008), J. Mol. Catal. B, 52-53, 113-120.
[Yeh 2009] Yeh, J.I.; Kettering, R.; Saxl, R.; Bourand, A.; Darbon, E.; Joly, N.; Briozzo, P.; Deutscher, J. Structural characterizations of glycerol kinase: unraveling phosphorylation-induced long-range activation (2009), Biochemistry, 48, 346-356.
[Okawara 2009] Okawara, S.; Hamano, S.; Tetsuka, M. Bovine oocytes and early embryos express mRNA encoding glycerol kinase but addition of glycerol to the culture media interferes with oocyte maturation (2009), J. Reprod. Dev., 55, 177-182.
[Sriram 2008] Sriram, G.; Rahib, L.; He, J.; Campos, A.; Parr, L.; Liao, J.; Dipple, K. Global metabolic effects of glycerol kinase overexpression in rat hepatoma cells (2008), Mol. Genet. Metab., 93, 145-159.
[Rahib 2009] Rahib, L.; Sriram, G.; Harada, M.K.; Liao, J.C.; Dipple, K.M. Transcriptomic and network component analysis of glycerol kinase in skeletal muscle using a mouse model of glycerol kinase deficiency (2009), Mol. Genet. Metab., 96, 106-112.
[MacLennan 2009] MacLennan, N.K.; Dong, J.; Aten, J.E.; Horvath, S.; Rahib, L.; Ornelas, L.; Dipple, K.M.; McCabe, E.R. Weighted gene co-expression network analysis identifies biomarkers in glycerol kinase deficient mice (2009), Mol. Genet. Metab., 98, 203-214.
[Aizemberg 2011] Aizemberg, R.; Terrazas, W.; Ferreira-Dias, S.; Valentini, S.; Gattas, E. Optimal conditions for biomass and recombinant glycerol kinase production using the yeast Pichia pastoris (2011), Food Technol. Biotechnol., 49, 329-335.
[Terrazas 2014] Terrazas, W.; Aizemberg, R.; Gattas, E. Using Pichia pastoris to produce recombinant glycerol kinase (2014), Rev. Cienc. Farm. Basica Apl., 35, 279-284.
[Shimada 2019] Shimada, K.; Kato, H.; Miyata, H.; Ikawa, M. Glycerol kinase 2 is essential for proper arrangement of crescent-like mitochondria to form the mitochondrial sheath during mouse spermatogenesis (2019), J. Reprod. Dev., 65, 155-162 .